EC 1.11.1.11: L-ascorbate peroxidase (BRENDA) (part 8 of 11)
Reaction: 2 L-ascorbate +

Post-translational modification:
- age-dependent post-transcriptional regulation of APX6; Arabidopsis thaliana [Chen 2021]
- contains protoporphyrin IX heme; Nicotiana tabacum [Wada 2003]
- cytosolic ascorbate peroxidase is S-nitrosylated at the onset of programmed cell death, induced by both heat shock or hydrogen peroxide; Nicotiana tabacum [de Pinto 2013]
- hemoprotein; Ricinus communis [Karyotou 2005]
- isozyme AtAPX3 is no lipoprotein; Arabidopsis thaliana [Wu 2019]
- isozyme CreAPX4 is no lipoprotein; Chlamydomonas reinhardtii [Wu 2019]
- isozyme CreAPXheme is no lipoprotein; Chlamydomonas reinhardtii [Wu 2019]
- isozyme OsAPX5 is no lipoprotein; Oryza sativa Japonica Group [Wu 2019]
- isozyme OsAPX6 is no lipoprotein; Oryza sativa Japonica Group [Wu 2019]
- isozyme PpAPX2.2 is no lipoprotein; Physcomitrium patens [Wu 2019]
- isozyme PtAPX-S.1 is no lipoprotein; Populus trichocarpa [Wu 2019]
- isozyme PtAPX.3 is no lipoprotein; Populus trichocarpa [Wu 2019]
- sulfoxidation of MaAPX1, i.e. methionine oxidation, leads to loss of the activity, which is repaired partially by Musa acuminate methionine sulfoxide reductase B2 (MsrB2). The redox state of methionine in MaAPX1 is critical to its activity, and MaMsrB2 can regulate the redox state and activity of MaAPX1. Analysis of the post-translational redox modification of APX; Musa acuminata [Xiao 2021]
- lipoprotein (1 site of N-myristoylation); Populus trichocarpa [Wu 2019]
- lipoprotein (1 site of S-farnesylation); Arabidopsis thaliana, Populus trichocarpa, Oryza sativa Japonica Group [Wu 2019]
- lipoprotein (1 site of S-myristoylation); Oryza sativa Japonica Group [Wu 2019]
- lipoprotein (1 site of S-palmitoylation); Populus trichocarpa, Oryza sativa Japonica Group [Wu 2019]
- lipoprotein (1 site of S-palmitoylation and one of N-myristoylation); Populus trichocarpa [Wu 2019]
- lipoprotein (2 sites of S-palmitoylation); Populus trichocarpa [Wu 2019]
- lipoprotein (2 sites of S-palmitoylation, 1 for S-farnesylation, and 1 for S-geranylgeranylation); Chlamydomonas reinhardtii [Wu 2019]
- lipoprotein (isozyme PpAPX3 contains 1 site of S-palmitoylation); Physcomitrium patens [Wu 2019]
- lipoprotein (isozyme PpAPX6-related contains 4 sites of S-palmitoylation and 1 site of N-myristoylation); Physcomitrium patens [Wu 2019]
- palmitoylation; Populus trichocarpa, Oryza sativa Japonica Group, Chlamydomonas reinhardtii, Arabidopsis thaliana [Wu 2019]
- phosphoprotein (isozyme AtAPX1 contains one phosphorylation site for protein kinase C); Arabidopsis thaliana [Wu 2019]
- phosphoprotein (isozyme AtAPX2 contains two phosphorylation sites for protein kinase C); Arabidopsis thaliana [Wu 2019]
- phosphoprotein (isozyme AtAPX3 contains three phosphorylation sites for protein kinase C); Arabidopsis thaliana [Wu 2019]
- phosphoprotein (isozyme AtAPX5 contains 4 phosphorylation sites for protein kinase C and 2 sites for protein kinase A); Arabidopsis thaliana [Wu 2019]
- phosphoprotein (isozyme AtAPX6 contains one phosphorylation site for protein kinase A, one site for protein kinase B, and 5 sites for protein kinase C); Arabidopsis thaliana [Wu 2019]
- phosphoprotein (isozyme AtSAPX contains one phosphorylation site for protein kinase A and 15 sites for protein kinase C); Arabidopsis thaliana [Wu 2019]
- phosphoprotein (isozyme AtTAPX contains one phosphorylation site for protein kinase A and 8 sites for protein kinase C); Arabidopsis thaliana [Wu 2019]
- phosphoprotein (isozyme CreAPX1 contains phosphorylation sites for protein kinases A and C); Chlamydomonas reinhardtii [Wu 2019]
- phosphoprotein (isozyme CreAPX2 contains 2 phosphorylation sites for protein kinase C); Chlamydomonas reinhardtii [Wu 2019]
- phosphoprotein (isozyme CreAPX4 contains 1 phosphorylation site for protein kinase A and 7 for protein kinase C); Chlamydomonas reinhardtii [Wu 2019]
- phosphoprotein (isozyme CreAPXheme contains 1 phosphorylation site for protein kinase A and 6 for protein kinase C); Chlamydomonas reinhardtii [Wu 2019]
- phosphoprotein (isozyme OsAPX1 contains 2 phosphorylation sites for protein kinase C); Oryza sativa Japonica Group [Wu 2019]
- phosphoprotein (isozyme OsAPX2 contains 1 phosphorylation site for protein kinase C); Oryza sativa Japonica Group [Wu 2019]
- phosphoprotein (isozyme OsAPX3 contains phosphorylation sites for protein kinases A and C); Oryza sativa Japonica Group [Wu 2019]
- phosphoprotein (isozyme OsAPX4 contains phosphorylation sites for protein kinases A and C); Oryza sativa Japonica Group [Wu 2019]
- phosphoprotein (isozyme OsAPX5 contains phosphorylation sites for protein kinases A and C); Oryza sativa Japonica Group [Wu 2019]
- phosphoprotein (isozyme OsAPX6 contains phosphorylation sites for protein kinases A and C); Oryza sativa Japonica Group [Wu 2019]
- phosphoprotein (isozyme OsAPX7 contains phosphorylation sites for protein kinases A and C); Oryza sativa Japonica Group [Wu 2019]
- phosphoprotein (isozyme OsAPX8 contains phosphorylation sites for protein kinases C and cdk5); Oryza sativa Japonica Group [Wu 2019]
- phosphoprotein (isozyme PpAPX-S contains 4 phosphorylation sites for protein kinase C); Physcomitrium patens [Wu 2019]
- phosphoprotein (isozyme PpAPX2.1 contains 2 phosphorylation sites for protein kinase C); Physcomitrium patens [Wu 2019]
- phosphoprotein (isozyme PpAPX2.2 contains 2 phosphorylation sites for protein kinase C); Physcomitrium patens [Wu 2019]
- phosphoprotein (isozyme PpAPX3 contains 2 phosphorylation sites for protein kinase A and 3 for protein kinase C); Physcomitrium patens [Wu 2019]
- phosphoprotein (isozyme PpAPX6-related contains 5 phosphorylation sites for protein kinase C and 1 for protein kinase A and B each); Physcomitrium patens [Wu 2019]
- phosphoprotein (isozyme PtAPX-S.1 contains 5 phosphorylation sites for protein kinase C and 2 for protein kinase A); Populus trichocarpa [Wu 2019]
- phosphoprotein (isozyme PtAPX-S.2 contains 8 phosphorylation sites for protein kinase C and one for protein kinase A); Populus trichocarpa [Wu 2019]
- phosphoprotein (isozyme PtAPX-TL29 contains 9 phosphorylation sites for protein kinase C); Populus trichocarpa [Wu 2019]
- phosphoprotein (isozyme PtAPX.3 contains three phosphorylation sites for protein kinase C); Populus trichocarpa [Wu 2019]
- phosphoprotein (isozyme PtAPX1.1 contains one phosphorylation site for protein kinase C); Populus trichocarpa [Wu 2019]
- phosphoprotein (isozyme PtAPX1.2 contains one phosphorylation site for protein kinase C); Populus trichocarpa [Wu 2019]
- phosphoprotein (isozyme PtAPX2 contains one phosphorylation site for protein kinase C); Populus trichocarpa [Wu 2019]
- phosphoprotein (isozyme PtAPX3 contains 6 phosphorylation sites for protein kinase C and one for protein kinase A); Populus trichocarpa [Wu 2019]
- phosphoprotein (isozyme PtAPX5 contains 4 phosphorylation sites for protein kinase C and 2 for protein kinase A); Populus trichocarpa [Wu 2019]
- phosphoprotein (isozyme PtAPX5-like contains three phosphorylation sites for protein kinase C and 2 for protein kinase A); Populus trichocarpa [Wu 2019]
- phosphoprotein (isozyme PtAPX6 related contains 7 phosphorylation sites for protein kinase C and 5 for protein kinase A); Populus trichocarpa [Wu 2019]
- S-nitrosylation; Populus trichocarpa, Arabidopsis thaliana, Oryza sativa Japonica Group, Chlamydomonas reinhardtii [Wu 2019]
- S-nitrosylation (isozyme PpAPX-S contains 1 site of S-nitrosylation); Physcomitrium patens [Wu 2019]
- S-nitrosylation (isozyme PpAPX2.1 contains 1 site of S-nitrosylation); Physcomitrium patens [Wu 2019]
- S-nitrosylation (isozyme PpAPX6-related contains 2 sites of S-nitrosylation); Physcomitrium patens [Wu 2019]
- S-nitrosylation (recombinant AtAPX1 protein is incubated with various concentrations (0-1 mM) of S-nitrosoglutathione (GSNO) at 25°C for 30 min in the dark to achieve S-nitrosylation of protein. S-nitrosylation and S-sulfhydration positively regulate the peroxidase activity, whereas no effects are observed on the chaperone function and the oligomeric status of AtAPX1. The GSNO-induced change in the activity of APX1 is not related to its oligomeric status, and NaHS-treated. In contrast to the negative regulation of the peroxidase activity of the SIN-1-treated protein, no effects on the chaperone activity are observed. Treatment with SIN-1 (peroxynitrite donor) does not cause any conformational changes eitherindicating that tyrosine nitration does not affect the structural status of AtAPX1); Arabidopsis thaliana [Kaur 2021]

Variants:
- attempts to decrease heme accessibility through introduction of a Phe residue at position134 are unsuccessful because the A134F variant is isolated as the apoform from Escherichia coli and reconstitution protocols with exogenous heme do not generate catalytically active enzyme; Pisum sativum [Turner 2018]
- expression analysis of cytosolic APX isozymes in recombinant Nicotiana benthamiana shows that only APX6 displays a gradual increase in expression along the leaf blade with about a 4 and a 30fold higher level in the mid and tip sections, respectively, compared with the base. The changes in the level of APX6 correlate with the changes in the expression of the senescence marker gene SAG12. The age-dependent activation of the APX6 promoter is proven by APX6pro::GUS expression in leaves at different ages of the plants, phenotypes, detailed overview; Arabidopsis thaliana [Chen 2021]
- expression of Cyanidioschyzon merolae-derived APX (cAPX) in mammalian cells increases cellular antioxidative capacity. Heat and H2O2 stimulation results in ROS production. cAPX-expressing cells are more tolerant to oxidative stress induced by heat, H2O2, and acid stimulations than control cells lacking cAPX; Cyanidioschyzon merolae [Hitomi 2020]
- expression with hyperacidic fusion partners such as C-end tail of human alpha-synuclein, C-end tails of Arabidopsis tubulins, TUA2 and TUB3, Escherichia coli msyB and C-end tail of Escherichia coli yjgD efficiently improves the thermostability and prevents thermal inactivation of APX1 with an elevated heat tolerance of at least 2°C; Arabidopsis thaliana, Jatropha curcas [Zhang 2015]
- generation of transgenic cotton with changes of endogenous ROS by overexpressing or suppressing the expression of cytosolic ascorbate peroxidases (APXs). Downregulation of cytosolic ascorbate peroxidases inhibits the development of sink organs in Gossipium hirsutum. Plant growth and plant size, including plant heights and leaf sizes (lengths and widths), are seriously reduced in the cAPX-suppressed cottons compared to wild-type plants, phenotypes, detailed overview. Downregulated expression of cAPXs inhibits the development of cotton bolls, fibers, and seeds and reduces the storage capacity of the sink organs. The photosynthetic rate is suppressed in the mutant plants. Overexpression of GhAPX1 has little effect on the photosynthetic characteristics of the plants, except that the transpiration rate (Trmmol) and leaf surface temperature (CTleaf) are lower than in the control plant. The downregulation of cytosolic ascorbate peroxidases (APXs) decreases the water content and increases the water loss rate in cotton leaf; Gossypium hirsutum [Guo 2020]
- mutant lacking activity of isozyme TaAPX-6B, reduction of total enzymic activity by 40%, mutants show significantly reduced photosynthetic activity and biomass accumulation when grown at high-light intensity photosystem II electron transfer, but no oxidative damage; Triticum aestivum [Danna 2003]
- overexpression CsAPX1 in Arabidopsis thaliana indicates that the decrease of AsA content and APX activity in transgenic lines is less significant than that of the wild-type during postharvest storage under light/dark conditions; Camellia sinensis [Li 2020]
- overexpression or suppression of PtoAPX in Populus tomentosa callus. Light-induced chloroplast development is enhanced in PtotAPX-overexpressing transgenic Populus tomentosa callus with lower levels of hydrogen peroxide, but is suppressed in PtotAPX antisense transgenic callus with higher levels of hydrogen peroxide. The suppression of light-induced chloroplast development in PtotAPX antisense transgenic callus is relieved by the exogenous reactive oxygen species scavenging agent N,N'-dimethylthiourea (DMTU); Populus tomentosa [Li 2021]
- A143P (site-directed mutagenesis of the delta-site of substrate oxidation, the electronic absorption spectra and dissociation constants for binding of cyanide and azide to the isolated heme are not significantly different for the mutant compared to wild-type, also the rate constants in the peroxidase reaction mechanism are not significantly affected by the replacement of A134 by proline. The insertion of a proline does not substantially alter the product distribution in APX); Pisum sativum [Turner 2018]
- C126A (kcat/KM for L-ascorbate is 1.4fold higher than wild-type enzyme. kcat/Km for H2O2 is 1.7fold lower than wild-type enzyme); Nicotiana tabacum [Kitajima 2008a]
- C25S (kcat/Km for L-ascorbate is 5.4fold lower than wild-type value. kcat/KM for H2O2 is 2.1fold lower than wild-type value. In contrast to wild-type enzyme, the mutant enzyme retains more than 90% of the initial activity after incubation for 10 min with the radical scavenger 2,2,6,6-tetramethylpiperidinyl-1-oxy and H2O2); Galdieria partita [Kitajima 2008b]
- C25S/C121S (kcat/Km for L-ascorbate is 4.5fold lower than wild-type value. kcat/KM for H2O2 is 2.1fold lower than wild-type value. In contrast to wild-type enzyme, the mutant enzyme retains more than 90% of the initial activity after incubation for 10 min with the radical scavenger 2,2,6,6-tetramethylpiperidinyl-1-oxy and H2O2); Galdieria partita [Kitajima 2008b]
- C26S (kcat/KM for L-ascorbate is 1.8fold lower than wild-type enzyme. kcat/Km for H2O2 is 3.1fold lower than wild-type enzyme); Nicotiana tabacum [Kitajima 2008a]
- C26S (kcat/Km for L-ascorbate is 1.8fold lower than wild-type value. kcat/KM for H2O2 is 3.1fold lower than wild-type value. In contrast to wild-type enzyme, the mutant enzyme retains 60% of the initial activity after incubation for 10 min with the radical scavenger 2,2,6,6-tetramethylpiperidinyl-1-oxy and H2O2); Nicotiana tabacum [Kitajima 2008b]
- C26S/C126A (kcat/KM for L-ascorbate is 1.3fold lower than wild-type enzyme. kcat/Km for H2O2 is 2.5fold lower than wild-type enzyme); Nicotiana tabacum [Kitajima 2008a]
- C26S/W35F/C126A (kcat/KM for L-ascorbate is 1.6fold than wild-type enzyme. kcat/Km for H2O2 is 3.4fold lower than wild-type enzyme. Mutant shows increased tolerance to H2O2 (retains 50% of the initial activity after H2O2 treatment for 3 min) compared to wild-type enzyme (half-time of inactivation is less than 10 sec)); Nicotiana tabacum [Kitajima 2008a]
- C32S (the mutation leads to approximately 70% drop in ascorbate peroxidase activity with no effect on guaiacol peroxidase activity, these results indicate that uncharged aromatic substrates and the anionic ascorbate molecule interact with different sites on the enzyme); Pisum sativum [Mandelman 1998]
- CCP2APX (residues 30-42, LREDDEYDNYIGY, of wild-type CCP are replaced with residues 27-32, IAEKKC, of APX in order to introduce the ascorbate-binding loop, a N184R point mutation is added); Saccharomyces cerevisiae [Meharenna 2008]
- CCP2APX/F191 (in order to enable CCP2APX to form a porphyrin pi-cation radical during catalysis, Trp191 is converted to Phe); Saccharomyces cerevisiae [Meharenna 2008]
- D207A (site-directed mutagenesis, the mutant retains 18.5% activity of the wild-type activity); Rhus chinensis [Ma 2019]
- generation of stromal and thylakoid membrane-bound ascorbate peroxidases (sAPX and tAPX, respectively) knockout mutants, exhibiting no visible phenotype under high-light (HL) stress. The Arabidopsis thaliana sapx/tapx double mutant is crossed with a proton gradient regulation 5 (pgr5) single mutant, wherein both DELTApH-dependent mechanisms are impaired. The sapx/tapx/pgr5 triple mutant exhibits extreme sensitivity to HL compared with its parental lines. This phenotype is consistent with cellular redox perturbations and enhanced expression of many oxidative stress-responsive genes. These findings demonstrate that the PGR5-dependent mechanisms compensate for chloroplast APXs, and vice versa. The failure of induction of non-photochemical quenching in pgr5 (because of the limitation in DELTApH formation) is partially recovered in sapx/tapx/pgr5 mutants. This recovery is dependent on the NADH dehydrogenase-like complex-dependent pathway for cyclic electron flow around photosystem I Arabidopsis thaliana; Arabidopsis thaliana [Kameoka 2021]
- H162L (site-directed mutagenesis, the mutant retains 24.2% activity of the wild-type activity); Rhus chinensis [Ma 2019]
- H42A (inactive, partial recovery of activity by addition of exogenous imidazoles); Pisum sativum [Lad 2002]
- H42E (decrease in kcat- and Km-value); Pisum sativum [Lad 2002]
- H42L (site-directed mutagenesis, the mutant retains 23.5% activity of the wild-type activity); Rhus chinensis [Ma 2019]
- K14D/W41F/E112K/A134P (APEX2, i.e. engineered mutant of APX. APEX2 fused to a protein of interest covalently tags nearby proteins with biotin-phenol when H2O2 is added. High osmolarity and disruption of cell wall integrity permits live-cell biotin labeling in Schizosaccharomyces pombe and Saccharomyces cerevisiae, respectively. APEX2 permits targeted and proximity-dependent labeling of proteins); Glycine max [Hwang 2016]
- K14D/W41F/E112K/A134P (i.e. APEX2, engineered mutant of APX used for biotinylation of neighboring endogenous proteins. APEX labeling functions effectively in multiple Drosophila melanogaster tissues for different subcellular compartments and maps the mitochondrial matrix proteome of Drosophila muscle in different physiological conditions); Glycine max [Chen 2015b]
- M36Q (site-directed mutagenesis, mimicking sulfoxidation by mutating Met36 to Gln also decreases its activity in vitro and in vivo, whereas substitution of Met36 with Val36 to mimic the blocking of sulfoxidation has little effect on APX activity. Mimicking sulfoxidation of Met36 hinders the formation of compound I, the first intermediate between APX and H2O2); Musa acuminata [Xiao 2021]
- R172S (negligible ascorbate peroxidase activity, but shows near wild type activity toward other aromatic substrates); Panicum virgatum [Kovacs 2013]
- S160M (expression of apo-protein in Escherichia coli, reconstitution with exogenous heme, gives kinetic properties similar to wild-type enzyme); Pisum sativum [Metcalfe 2004]
- W208F (the optical spectrum of the W208F mutant closely resembles that of wild type LmAPX at pH 7.5 in the absence of ascorbate. W208F mutant causes a spectral red shift from high spin to low spin, indicating that the mutant can react with H2O2. Cytochrome c binding affinity to the enzyme does not alter after mutation. The mutant is 1000times less active than the wild type in cytochrome c oxidation); Leishmania major [Yadav 2008]
- W208Y (mutant shows low spin hem. The mutant does not react with H2O2); Leishmania major [Yadav 2008]
- W233F (complete loss of cytochrome c-dependent activity); Trypanosoma cruzi [Hugo 2017]
- W35F (kcat/KM for L-ascorbate is 2.6fold higher than wild-type enzyme. kcat/Km for H2O2 is 2.3fold lower than wild-type enzyme); Nicotiana tabacum [Kitajima 2008a]
- W35F (mutation does not cause a significant change in the structure of tsAPX. Mutation increases H2O2 tolerance. 2.3fold decrease in KM-value for L-ascorbate. 4.3fold increase in Km-value for H2O2); Nicotiana tabacum [Kitajima 2007]
- W41A (the mutant is a six-coordinate heme peroxidase which has bis-histidine coordination, like a cytochrome, but that is catalytically active because the distal histidine reversibly dissociates to form a five-coordinate heme in response to binding of hydrogen peroxide); Glycine max [Badyal 2008]
- W41A (the mutation enables the efficient conversion of recombinant enzyme into a stereoselective oxidizing agent for sulfides); Pisum sativum [Lloyd Raven 2001]

Subunits:
- RcAPX consists of 32.13% alpha-helixes, 9.24% beta-sheets, and 58.63% random coil regions; Rhus chinensis [Ma 2019]
- amino acid sequence determination and analysis, the enzyme consists of 977 amino acid residues; Musa x paradisiaca [Yadav 2019]
- cytosol-type APX1 from Arabidopsis thaliana (AtAPX1) exists in multimeric forms ranging from dimeric to high-molecular-weight (HMW) complexes. The structure of AtAPX1 is regulated by heat and salt stresses, with both involved in the association and dissociation of complexes, respectively. No effects are observed on the chaperone function and the oligomeric status of AtAPX1; Arabidopsis thaliana [Kaur 2021]
- the catalytic properties of APX depend on the architecture of its domains, substrate binding and orienting sites, enzyme domain structure, overview; Leptomonas seymouri, Euglena gracilis, Crithidia thermophila, Novymonas esmeraldas [Skodova-Sverakova 2020]
- x * 27189, sequence calculation; Rhus chinensis [Ma 2019]
- x * 28000, SDS-PAGE, recombinant enzyme 2; Glycine max [Caldwell 1998]
- x * 28000, SDS-PAGE, recombinant protein; Glycine max [Hwang 2016]
- x * 28500, APX 1, x * 34000, APX 2, SDS-PAGE; Oryza sativa [Sharma 2004]
- x * 28500, calculated; Eleusine coracana [Bhatt 2013]
- x * 30000, SDS-PAGE; Glycine max [Dalton 1996]
- x * 30000, SDS-PAGE, recombinant enzyme 1; Glycine max [Caldwell 1998]
- x * 31000, SDS-PAGE; Solanum tuberosum [De Leonardis 2000]
- x * 33160, recombinant enzyme, sequence calculation, x * 34000, recombinant enzyme, SDS-PAGE; Apium graveolens [Liu 2019]
- x * 33240, calculated, x * 33000, SDS-PAGE; Populus tomentosa [Cao 2017]
- x * 34000, SDS-PAGE; Ricinus communis [Karyotou 2005]
- x * 34450, SDS-PAGE; Camellia sinensis [Li 2020]
- x * 37810, calculated; Jatropha curcas [Chen 2015a]
- dimer (2 * 28000, calculated from sequence); Gossypium hirsutum [Li 2007]
- dimer (2 * 31500, His-tag fused enzyme, SDS-PAGE); Gossypium hirsutum [Li 2007]
- dimer (2 * 31580, calculated from sequence); Populus tomentosa [Lu 2007a]
- dimer (2 * 37370, SDS-PAGE); Populus tomentosa [Lu 2007a]
- homodimer (2 * 30000, SDS-PAGE); Euglena gracilis [Ishikawa 2010]
- monomer; Spinacia oleracea [Nakano 1987]
- monomer (1 * 10000, SDS-PAGE, partially purified enzyme); Helicoverpa zea [Mathews 1997]
- monomer (1 * 208900, SDS-PAGE); Musa x paradisiaca [Yadav 2019]
- monomer (1 * 26000, SDS-PAGE, His-tagged protein); Panicum virgatum [Kovacs 2013]
- monomer (1 * 28000, SDS-PAGE); Zea mays, Brassica rapa, Raphanus sativus, Pallavicinia lyellii [Koshiba 1993, Ishikawa 1996, Ohya 1997, Sajitha Rajan 2010]
- monomer (1 * 28000, both enzymes A and B); Galdieria partita [Sano 2001]
- monomer (1 * 29000, calculated, 1 * 29000, SDS-PAGE, His-tagged recombinant protein); Citrus limon [Dai 2012]
- monomer (1 * 30000, SDS-PAGE, discrepancy to value from gel filtration probably due to enzyme conformation); Glycine max [Dalton 1987]
- monomer (1 * 31000, SDS-PAGE, native and recombinant enzyme); Chlamydomonas sp. [Takeda 2000]
- monomer (1 * 32000, SDS-PAGE); Chlorella vulgaris [Takeda 1998]

References:
[Dalton 1987] Dalton, D.A.; Hanus, F.J.; Russell, S.A.; Evans, H.J. Purification, properties, and distribution of ascorbate peroxidase in legume root nodules (1987), Plant Physiol., 83, 789-794.
[Nakano 1987] Nakano, Y.; Asada, K. Purification of ascorbate peroxidase in spinach chloroplasts; its inactivation in ascorbate-depleted medium and reactivation by monodehydroascorbate radical (1987), Plant Cell Physiol., 28, 131-140.
[Koshiba 1993] Koshiba, T. Cytosolic ascorbate peroxidase in seedlings and leaves of maize (Zea mays) (1993), Plant Cell Physiol., 34, 713-721.
[Dalton 1996] Dalton, D.A.; Diaz del Castillo, L.; Kahn, M.L.; Joyner, S.L.; Chatfield, J.M. Heterologous expression and characterization of soybean cytosolic ascorbate peroxidase (1996), Arch. Biochem. Biophys., 328, 1-8.
[Ishikawa 1996] Ishikawa, T.; Takeda, T.; Shigeoka, S. Purification and characterization of cytosolic ascorbate peroxidase from komatsuna (Brassica rapa) (1996), Plant Sci., 120, 11-18.
[Mathews 1997] Mathews, M.C.; Summers, C.B.; Felton, G.W. Ascorbate peroxidase: a novel antioxidant enzyme in insects (1997), Arch. Insect Biochem. Physiol., 34, 57-68.
[Ohya 1997] Ohya, T.; Morimura, Y.; Saji, H.; Mihara, T.; Ikawa, T. Purification and characterization of ascorbate peroxidase in roots of Japanese radish (1997), Plant Sci., 125, 137-145.
[Caldwell 1998] Caldwell, C.R.; Turano, F.J.; McMahon, M.B. Identification of two cytosolic ascorbate peroxidase cDNAs from soybean leaves and characterization of their products by functional expression in E. coli (1998), Planta, 204, 120-126.
[Takeda 1998] Takeda, T.; Yoshimura, K.; Ishikawa, T.; Shigeoka, S. Purification and characterization of ascorbate peroxidase in Chlorella vulgaris (1998), Biochimie, 80, 295-301.
[Mandelman 1998] Mandelman, D.; Jamal, J.; Poulos, T.L. Identification of two electron-transfer sites in ascorbate peroxidase using chemical modification, enzyme kinetics, and crystallography (1998), Biochemistry, 37, 17610-17617.
[Takeda 2000] Takeda, T.; Yoshimura, K.; Yoshii, M.; Kanahoshi, H.; Miyasaka, H.; Shigeoka, S. Molecular characterization and physiological role of ascorbate peroxidase from halotolerant Chlamydomonas sp. W80 strain (2000), Arch. Biochem. Biophys., 376, 82-90.
[De Leonardis 2000] De Leonardis, S.; Dipierro, N.; Dipierro, S. Purification and characterization of an ascorbate peroxidase from potato tuber mitochondria (2000), Plant Physiol. Biochem., 38, 773-779.
[Sano 2001] Sano, S.; Ueda, M.; Kitajima, S.; Takeda, T.; Shigeoka, S.; Kurano, N.; Miyachi, S.; Miyake, C.; Yokota, A. Characterization of ascorbate peroxidases from unicellular red alga Galdieria partita (2001), Plant Cell Physiol., 42, 433-440.
[Lloyd Raven 2001] Lloyd Raven, E.; Celik, A.; Cullis, P.M.; Sangar, R.; Sutcliffe, M.J. Engineering the active site of ascorbate peroxidase (2001), Biochem. Soc. Trans., 29, 105-111.
[Karyotou 2005] Karyotou, K.; Donaldson, R.P. Ascorbate peroxidase, a scavenger of hydrogen peroxide in glyoxysomal membranes (2005), Arch. Biochem. Biophys., 434, 248-257.
[Lad 2002] Lad, L.; Mewies, M.; Basran, J.; Scrutton, N.S.; Raven, E.L. Role of histidine 42 in ascorbate peroxidase. Kinetic analysis of the H42A and H42E variants (2002), Eur. J. Biochem., 269, 3182-3192.
[Metcalfe 2004] Metcalfe, C.L.; Ott, M.; Patel, N.; Singh, K.; Mistry, S.C.; Goff, H.M.; Raven, E.L. Autocatalytic formation of green heme: evidence for H2O2-dependent formation of a covalent methionine-heme linkage in ascorbate peroxidase (2004), J. Am. Chem. Soc., 126, 16242-16248.
[Wada 2003] Wada, K.; Tada, T.; Nakamura, Y.; Ishikawa, T.; Yabuta, Y.; Yoshimura, K.; Shigeoka, S.; Nishimura, K. Crystal structure of chloroplastic ascorbate peroxidase from tobacco plants and structural insights into its instability (2003), J. Biochem., 134, 239-244.
[Danna 2003] Danna, C.H.; Bartoli, C.G.; Sacco, F.; Ingala, L.R.; Santa-Maria, G.E.; Guiamet, J.J.; Ugalde, R.A. Thylakoid-bound ascorbate peroxidase mutant exhibits impaired electron transport and photosynthetic activity (2003), Plant Physiol., 132, 2116-2125.
[Sharma 2004] Sharma, P.; Dubey, R.S. Ascorbate peroxidase from rice seedlings: properties of enzyme isoforms, effects of stresses and protective roles of osmolytes (2004), Plant Sci., 167, 541-550.
[Kitajima 2008a] Kitajima, S.; Kitamura, M.; Koja, N. Triple mutation of Cys26, Trp35, and Cys126 in stromal ascorbate peroxidase confers H2O2 tolerance comparable to that of the cytosolic isoform (2008), Biochem. Biophys. Res. Commun., 372, 918-923.
[Yadav 2008] Yadav, R.K.; Dolai, S.; Pal, S.; Adak, S. Role of tryptophan-208 residue in cytochrome c oxidation by ascorbate peroxidase from Leishmania major-kinetic studies on Trp208Phe mutant and wild type enzyme (2008), Biochim. Biophys. Acta, 1784, 863-871.
[Kitajima 2007] Kitajima, S.; Shimaoka, T.; Kurioka, M.; Yokota, A. Irreversible cross-linking of heme to the distal tryptophan of stromal ascorbate peroxidase in response to rapid inactivation by H2O2 (2007), FEBS J., 274, 3013-3020.
[Kitajima 2008b] Kitajima, S.; Kurioka, M.; Yoshimoto, T.; Shindo, M.; Kanaori, K.; Tajima, K.; Oda, K. A cysteine residue near the propionate side chain of heme is the radical site in ascorbate peroxidase (2008), FEBS J., 275, 470-480.
[Lu 2007a] Lu, H.; Han, R.L.; Jiang, X.N. Heterologous expression and characterization of a proxidomal ascorbate peroxidase from Populus tomentosa (2007), Mol. Biol. Rep., 36, 21-27.
[Li 2007] Li, H.B.; Qin, Y.M.; Pang, Y.; Song, W.Q.; Mei, W.Q.; Zhu, Y.X. A cotton ascorbate peroxidase is involved in hydrogen peroxide homeostasis during fibre cell development (2007), New Phytol., 175, 462-471.
[Meharenna 2008] Meharenna, Y.T.; Oertel, P.; Bhaskar, B.; Poulos, T.L. Engineering ascorbate peroxidase activity into cytochrome c peroxidase (2008), Biochemistry, 47, 10324-10332.
[Badyal 2008] Badyal, S.K.; Metcalfe, C.L.; Basran, J.; Efimov, I.; Moody, P.C.; Raven, E.L. Iron oxidation state modulates active site structure in a heme peroxidase (2008), Biochemistry, 47, 4403-4409.
[Ishikawa 2010] Ishikawa, T.; Tajima, N.; Nishikawa, H.; Gao, Y.; Rapolu, M.; Shibata, H.; Sawa, Y.; Shigeoka, S. Euglena gracilis ascorbate peroxidase forms an intramolecular dimeric structure: its unique molecular characterization (2010), Biochem. J., 426, 125-134.
[Sajitha Rajan 2010] Sajitha Rajan, S.; Murugan, K. Purification and kinetic characterization of the liverwort Pallavicinia lyelli (Hook.) S. Gray. cytosolic ascorbate peroxidase (2010), Plant Physiol. Biochem., 48, 758-763.
[Dai 2012] Dai, Y.; Huang, C.; Wen, L.; Sheu, D.; Lin, C. Lemon ascorbate peroxidase: cDNA cloning and biochemical characterization (2012), Bot. Stud., 53, 9-17.
[Bhatt 2013] Bhatt, D.; Saxena, S.C.; Jain, S.; Dobriyal, A.K.; Majee, M.; Arora, S. Cloning, expression and functional validation of drought inducible ascorbate peroxidase (Ec-apx1) from Eleusine coracana (2013), Mol. Biol. Rep., 40, 1155-1165.
[Kovacs 2013] Kovacs, F.A.; Sarath, G.; Woodworth, K.; Twigg, P.; Tobias, C.M. Abolishing activity against ascorbate in a cytosolic ascorbate peroxidase from switchgrass (2013), Phytochemistry, 94, 45-52.
[Hwang 2016] Hwang, J.; Espenshade, P.J. Proximity-dependent biotin labelling in yeast using the engineered ascorbate peroxidase APEX2 (2016), Biochem. J., 473, 2463-2469 .
[Zhang 2015] Zhang, M.; Gong, M.; Yang, Y.; Li, X.; Wang, H.; Zou, Z. Improvement on the thermal stability and activity of plant cytosolic ascorbate peroxidase 1 by tailing hyper-acidic fusion partners (2015), Biotechnol. Lett., 37, 891-898 .
[Chen 2015a] Chen, Y.; Cai, J.; Yang, F.; Zhou, B.; Zhou, L. Ascorbate peroxidase from Jatropha curcas enhances salt tolerance in transgenic Arabidopsis (2015), Genet. Mol. Res., 14, 4838-4889 .
[de Pinto 2013] de Pinto, M.C.; Locato, V.; Sgobba, A.; Romero-Puertas, M.D.; Gadadeta, C.; Delledonne, M.; De Gara, L. S-Nitrosylation of ascorbate peroxidase is part of programmed cell death signaling in tobacco Bright Yellow-2 cells (2013), Plant Physiol., 163, 1766-1775 .
[Chen 2015b] Chen, C.L.; Hu, Y.; Udeshi, N.D.; Lau, T.Y.; Wirtz-Peitz, F.; He, L.; Ting, A.Y.; Carr, S.A.; Perrimon, N. Proteomic mapping in live Drosophila tissues using an engineered ascorbate peroxidase (2015), Proc. Natl. Acad. Sci. USA, 112, 12093-12098 .
[Hugo 2017] Hugo, M.; Martinez, A.; Trujillo, M.; Estrada, D.; Mastrogiovanni, M.; Linares, E.; Augusto, O.; Issoglio, F.; Zeida, A.; Estrin, D.A.; Heijnen, H.F.; Piacenza, L.; Radi, R. Kinetics, subcellular localization, and contribution to parasite virulence of a Trypanosoma cruzi hybrid type A heme peroxidase (TcAPx-CcP) (2017), Proc. Natl. Acad. Sci. USA, 114, E1326-E1335 .
[Cao 2017] Cao, S.; Du, X.; Li, L.; Liu, Y.; Zhang, L.; Pan, X.; Li, Y.; Li, H.; Lu, H. Overexpression of Populus tomentosa cytosolic ascorbate peroxidase enhances abiotic stress tolerance in tobacco plants (2017), Russ. J. Plant Physiol., 64, 224-234 .
[Xiao 2021] Xiao, L.; Jiang, G.; Yan, H.; Lai, H.; Su, X.; Jiang, Y.; Duan, X. Methionine sulfoxide reductase B regulates the activity of ascorbate peroxidase of banana fruit (2021), Antioxidants (Basel), 10, 310 .
[Liu 2019] Liu, J.X.; Feng, K.; Duan, A.Q.; Li, H.; Yang, Q.Q.; Xu, Z.S.; Xiong, A.S. Isolation, purification and characterization of an ascorbate peroxidase from celery and overexpression of the AgAPX1 gene enhanced ascorbate content and drought tolerance in Arabidopsis (2019), BMC Plant Biol., 19, 488 .
[Guo 2020] Guo, K.; Li, Z.; Tian, H.; Du, X.; Liu, Z.; Huang, H.; Wang, P.; Ye, Z.; Zhang, X.; Tu, L. Cytosolic ascorbate peroxidases plays a critical role in photosynthesis by modulating reactive oxygen species level in stomatal guard cell (2020), Front. Plant Sci., 11, 0000 .
[Kaur 2021] Kaur, S.; Prakash, P.; Bak, D.H.; Hong, S.H.; Cho, C.; Chung, M.S.; Kim, J.H.; Lee, S.; Bai, H.W.; Lee, S.Y.; Chung, B.Y.; Lee, S.S. Regulation of dual activity of ascorbate peroxidase 1 from Arabidopsis thaliana by conformational changes and posttranslational modifications (2021), Front. Plant Sci., 12, 678111 .
[Hitomi 2020] Hitomi, S.; Kokabu, S.; Matsumoto, K.; Shoji, Y.; Ujihara, I.; Ono, K. Expression of ascorbate peroxidase derived from Cyanidioschyzon merolae in mammalian cells (2020), In Vivo, 34, 2437-2441 .
[Yadav 2019] Yadav, K.S.; Yadav, P.; Sharma, S.; Khare, S.K. Role of Musa paradisiaca ascorbate peroxidase in the transformation of methyl phenyl sulfide to its sulfoxide (2019), Int. J. Biol. Macromol., 122, 962-968 .
[Li 2021] Li, C.; Liu, Y.; Liu, X.; Mai, K.K.K.; Li, J.; Guo, X.; Zhang, C.; Li, H.; Kang, B.H.; Hwang, I.; Lu, H. Chloroplast thylakoid ascorbate peroxidase PtotAPX plays a key role in chloroplast development by decreasing hydrogen peroxide in Populus tomentosa (2021), J. Exp. Bot., 72, 4333-4354 .
[Turner 2018] Turner, D.D.; Lad, L.; Kwon, H.; Basran, J.; Carr, K.H.; Moody, P.C.E.; Raven, E.L. The role of Ala134 in controlling substrate binding and reactivity in ascorbate peroxidase (2018), J. Inorg. Biochem., 180, 230-234 .
[Ma 2019] Ma, W.; Yang, Y. Cloning, expression and purification of an ascorbate peroxidase gene from Rhus chinensis (2019), J. Plant Biochem. Biotechnol., 28, 223-229 .
[Skodova-Sverakova 2020] Skodova-Sverakova, I.; Zahonova, K.; Buckova, B.; Fuessy, Z.; Yurchenko, V.; Lukes, J. Catalase and ascorbate peroxidase in Euglenozoan protists (2020), Pathogens, 9, 317 .
[Kameoka 2021] Kameoka, T.; Okayasu, T.; Kikuraku, K.; Ogawa, T.; Sawa, Y.; Yamamoto, H.; Ishikawa, T.; Maruta, T. Cooperation of chloroplast ascorbate peroxidases and proton gradient regulation 5 is critical for protecting Arabidopsis plants from photo-oxidative stress (2021), Plant J., 107, 876-892 .
[Chen 2021] Chen, C.; Galon, Y.; Rahmati Ishka, M.; Malihi, S.; Shimanovsky, V.; Twito, S.; Rath, A.; Vatamaniuk, O.K.; Miller, G. Ascrobate peroxidase6 delays the onset of age-dependent leaf senescence (2021), Plant Physiol., 185, 441-456 .
[Li 2020] Li, H.; Liu, J.X.; Wang, Y.; Zhuang, J. The ascorbate peroxidase 1 regulates ascorbic acid metabolism in fresh-cut leaves of tea plant during postharvest storage under light/dark conditions (2020), Plant Sci., 296, 110500 .
[Wu 2019] Wu, B.; Wang, B. Comparative analysis of ascorbate peroxidases (APXs) from selected plants with a special focus on Oryza sativa employing public databases (2019), PLoS ONE, 14, e0226543 .